Reaction: salicylaldehyde:NAD+ oxidoreductase
KEGG reaction R02941

Equation
Salicylaldehyde + NAD+ + H2O <=> Salicylate + NADH + H+

Compounds
  H2O (C00001, H2O)
  NAD+ (C00003, C21H28N7O14P2)
  NADH (C00004, C21H29N7O14P2)
  H+ (C00080, H)
  Salicylate (C00805, C7H6O3)
  Salicylaldehyde (C06202, C7H6O2)

Substrate-product pairs
  NAD+ / NADH (RC00001)
  Salicylate / Salicylaldehyde (RC00075)

Pathways
  Naphthalene degradation (map00626)
  Metabolic pathways (map01100)
  Microbial metabolism in diverse environments (map01120)
  Degradation of aromatic compounds (map01220)

Modules
  Naphthalene degradation, naphthalene => salicylate (M00534)

Enzymes
  salicylaldehyde dehydrogenase (EC 1.2.1.65)
  (EC 1.2.1.-)

Orthologs
  salicylaldehyde dehydrogenase (nahF, K00152)

Cross-references
  RHEA: 18540
